A drug group

## Class
  Cardiovascular agent
  DG01703  Cardiotonic
  DG01702  Phenethylamine cardiotonic
  DG01456  Adrenergic receptor agonist
  DG01450  alpha-Adrenergic receptor agonist
  DG01448  alpha1-Adrenergic receptor agonist

Name of this drug group: Norfenefrine
KEGG drug group DG00214

## Members
  D08286  Norfenefrine (INN)
  D01405  Norfenefrine hydrochloride (JAN)

## Comment
  ATC code: C01CA05
